Relations of Homo sapiens PRKCE in INOH, through Pathway Commons
Pathway Commons derived these pairs by rule from the database's reactions. Any PMIDs belong to those reactions, and may not test the pair. Where INOH names a whole class, such as kinases, every member is listed, tested or not.

PRKCE controls phosphorylation of AKT1 [PMID 15996891, 16303314]; AKT2 [PMID 15996891, 16303314]; AKT3 [PMID 15996891, 16303314].